An enzyme

This enzyme is Transferred to 1.21.99.2 and 1.21.98.1.
EC 1.21.99.2
Class: Oxidoreductases > Catalysing the reaction X-H + Y-H = X-Y > With unknown physiological acceptors

## Comment
Transferred entry: EC 1.21.99.2, cyclic dehypoxanthinyl futalosine synthase. Now classified as EC 1.21.98.1, cyclic dehypoxanthinyl futalosine synthase.

## History
EC 1.21.99.2 created 2014, deleted 2014
